MNXR121964: RXN-7590.c

Reaction: 2-oxoglutarate (MNXM1368744) + (1R,2S,3S,4S,5S,8R,9R,12R)-5-Hydroxy-8-(hydroxymethyl)-4-methyl-13-methylidenetetracyclo[10.2.1.01,9.03,8]pentadecane-2,4-dicarboxylic acid (MNXM3993) + O2 (MNXM735438) = CO2 (MNXM13) + succinate (MNXM25) + gibberellin A36 (MNXM3999) + H2O (WATER)
Mass and charge balanced.
EC numbers: 1.14.11.-; 1.14.20

The same reaction in each source database:
- MetaCyc RXN-7590: gibberellin A37 + 2-oxoglutarate + dioxygen => gibberellin A36 + succinate + CO2 + H2O
- ModelSEED rxn24320 (RXN-7590.c): O2 + 2-Oxoglutarate + Gibberellin A37 open lactone = H2O + CO2 + Succinate + Gibberellin A36
